Alternate Carbon Metabolism in Shigella dysenteriae Sd197
Subsystem of iSDY_1059, a genome-scale metabolic model of Shigella dysenteriae Sd197. It holds 116 reactions and 90 genes.

- D-Ribulose 5-phosphate <-> D-Arabinose 5-phosphate in the cytosol. Arabinose-5-phosphate isomerase (EC 5.3.1.13), encoded by yrbH [SDY_3378] or gutQ [SDY_2905].
- 1,4-alpha-D-glucan -> Maltohexaose in the cytosol. Alpha-amylase, encoded by amyA [SDY_1088].
- Maltose + Maltohexaose -> D-Glucose + Maltoheptaose in the cytosol. Amylomaltase (maltohexaose) (EC 2.4.1.25), encoded by malQ [SDY_3660].
- Acetyl-CoA + D-Glucose <-> 6-Acetyl-D-glucose + CoA in the cytosol. D-glucose O-acetyltransferase (EC 2.3.1.79), encoded by ylaD [SDY_0460].
- Maltoheptaose + Phosphate <-> D-Glucose 1-phosphate + Maltohexaose in the cytosol. Maltodextrin phosphorylase (maltoheptaose) (EC 2.4.1.1), encoded by malP [SDY_3659].
- Maltopentaose + Phosphate <-> D-Glucose 1-phosphate + Maltotetraose in the cytosol. Maltodextrin phosphorylase (maltopentaose) (EC 2.4.1.1), encoded by malP [SDY_3659].
- Maltohexaose + Phosphate <-> D-Glucose 1-phosphate + Maltopentaose in the cytosol. Maltodextrin phosphorylase (maltohexaose) (EC 2.4.1.1), encoded by malP [SDY_3659].
- D-Glucose 1-phosphate <-> D-Glucose 6-phosphate in the cytosol. Phosphoglucomutase (EC 5.4.2.2, 5.4.2.8, 5.4.2.5), encoded by yqaB [SDY_2887] or pgm [SDY_0628].
- D-Glucose 6-phosphate + UDPglucose -> H+ + Alpha,alpha'-Trehalose 6-phosphate + UDP in the cytosol. Alpha,alpha-trehalose-phosphate synthase (UDP-forming) (EC 2.4.1.15), encoded by otsA [SDY_1193].
- H2O + Alpha,alpha'-Trehalose 6-phosphate -> D-Glucose 6-phosphate + D-Glucose in the cytosol. Trehalose-6-phosphate hydrolase (EC 3.2.1.93, 3.2.1.122), encoded by treC [SDY_4258].
- Alpha-D-Galactose 1-phosphate + UDPglucose <-> D-Glucose 1-phosphate + UDPgalactose in the cytosol. UDPglucose--hexose-1-phosphate uridylyltransferase (EC 2.7.7.12), encoded by galT [SDY_0705].
- UDPglucose <-> UDPgalactose in the cytosol. UDPglucose 4-epimerase (EC 5.1.3.2), encoded by galE [SDY_0706].
- Maltose + Maltopentaose -> D-Glucose + Maltohexaose in the cytosol. Amylomaltase (maltopentaose) (EC 2.4.1.25), encoded by malQ [SDY_3660].
- Maltose + Maltotetraose -> D-Glucose + Maltopentaose in the cytosol. Amylomaltase (maltotetraose) (EC 2.4.1.25), encoded by malQ [SDY_3660].
- N-acetylmuramate 6-phosphate + H2O -> N-Acetyl-D-glucosamine 6-phosphate + D-Lactate in the cytosol. N-acetylmuramate 6-phosphate hydrolase (EC 4.2.1.126), encoded by yfeU [SDY_2624].
- N-Acetyl-D-glucosamine 6-phosphate + H2O -> Acetate + D-Glucosamine 6-phosphate in the cytosol. N-acetylglucosamine-6-phosphate deacetylase (EC 3.5.1.25), encoded by nagA [SDY_0611].
- D-Glucosamine 6-phosphate + H2O -> D-Fructose 6-phosphate + Ammonium in the cytosol. Glucosamine-6-phosphate deaminase (EC 3.5.99.6), encoded by nagB [SDY_0612].
- D-Fructose 6-phosphate + H2O -> D-Fructose + Phosphate in the cytosol. D-fructose 6-phosphate phosphatase, encoded by ybiV.
- ATP + D-Fructose -> ADP + D-Fructose 6-phosphate + H+ in the cytosol. Hexokinase (D-fructose:ATP) (EC 2.7.1.1, 2.7.1.4), encoded by yajF [SDY_0345].
- D-Mannose 6-phosphate <-> D-Fructose 6-phosphate in the cytosol. Mannose-6-phosphate isomerase (EC 5.3.1.8), encoded by manA [SDY_1829].
- NAD+ + D-Sorbitol 6-phosphate <-> D-Fructose 6-phosphate + H+ + NADH in the cytosol. Sorbitol-6-phosphate dehydrogenase (EC 1.1.1.140), encoded by srlD [SDY_2902].
- N-Acetyl-D-mannosamine 6-phosphate <-> N-Acetyl-D-glucosamine 6-phosphate in the cytosol. N-acetylmannosamine 6-phosphate epimerase (EC 5.1.3.9), encoded by yhcJ [SDY_3398].
- N-Acetylneuraminate -> N-Acetyl-D-mannosamine + Pyruvate in the cytosol. N-Acetylneuraminate lyase (EC 4.1.3.3), encoded by nanA [SDY_3400].
- N-Acetyl-D-mannosamine + ATP -> N-Acetyl-D-mannosamine 6-phosphate + ADP + H+ in the cytosol. N-acetyl-D-mannosamine kinase (EC 2.7.1.60), encoded by yhcI [SDY_3397].
- 2-Dehydro-3-deoxy-D-galactonate 6-phosphate <-> Glyceraldehyde 3-phosphate + Pyruvate in the cytosol. 2-dehydro-3-deoxy-6-phosphogalactonate aldolase (EC 4.1.2.21, 4.1.2.55), no gene assigned.
- Adenosine + H2O -> Adenine + D-Ribose in the cytosol. Adenosine hydrolase (EC 3.2.2.8, 3.2.2.7, 3.2.2.1), encoded by yaaF [SDY_0052].
- ATP + D-Ribose -> ADP + H+ + Alpha-D-Ribose 5-phosphate in the cytosol. Ribokinase (EC 2.7.1.15), encoded by rbsK [SDY_3995].
- Alpha-D-Ribose 1-phosphate <-> Alpha-D-Ribose 5-phosphate in the cytosol. Phosphopentomutase (EC 5.4.2.7, 5.4.2.2), encoded by yhfW [SDY_3701] or deoB [SDY_4643].
- H2O + Alpha-D-Ribose 5-phosphate -> Phosphate + D-Ribose in the cytosol. Ribose 5-phosphate phosphatase, encoded by ybiV.
- Butanal + H2O + NAD+ -> Butyrate (n-C4:0) + 2 H+ + NADH in the cytosol. Aldehyde dehydrogenase (butanal, NAD), no gene assigned.
- D-Altronate -> 2-Dehydro-3-deoxy-D-gluconate + H2O in the cytosol. Altronate hydrolase (EC 4.2.1.7), encoded by uxaA [SDY_3276].
- Maltose + Maltotriose -> D-Glucose + Maltotetraose in the cytosol. Amylomaltase (maltotriose) (EC 2.4.1.25), encoded by malQ [SDY_3660].
- L-Arabinose <-> L-Ribulose in the cytosol. L-arabinose isomerase (EC 5.3.1.4, 5.3.1.5), encoded by araA [SDY_0089].
- ATP + L-Ribulose -> ADP + H+ + L-Ribulose 5-phosphate in the cytosol. L-ribulokinase (L-ribulose) (EC 2.7.1.16), encoded by araB [SDY_0090].
- L-Ribulose 5-phosphate <-> D-Xylulose 5-phosphate in the cytosol. L-ribulose-phosphate 4-epimerase (EC 5.1.3.4), encoded by sgaE [SDY_4367] or araD [SDY_0088].
- L-ascorbate-6-phosphate + H2O -> 3-keto-L-gulonate-6-phosphate + H+ in the cytosol. L-ascorbate 6-phosphate lactonase (EC 3.1.1.-), encoded by yjfR [SDY_4361].
- 3-keto-L-gulonate-6-phosphate + H+ -> CO2 + L-Xylulose 5-phosphate in the cytosol. 3-keto-L-gulonate 6-phosphate decarboxylase (EC 4.1.1.85), encoded by sgaH [SDY_4365].
- L-Xylulose 5-phosphate -> L-Ribulose 5-phosphate in the cytosol. L-xylulose 5-phosphate 3-epimerase (EC 5.-.-.-, 5.1.3.22), encoded by ulaE.
- Cytidine + H2O -> Cytosine + D-Ribose in the cytosol. Cytidine hydrolase (EC 3.2.2.3, 3.2.2.8), encoded by yeiK [SDY_2104] or yaaF [SDY_0052].
- 6,7-Dihydropteridine + 3 H+ + NADPH -> NADP+ + 5,6,7,8-tetrahydropteridine in the cytosol. Dihydropteridine reductase (EC 1.5.1.34), encoded by nfnB [SDY_0491]. Closed in the default model.
- 6,7-Dihydropteridine + 3 H+ + NADH -> NAD+ + 5,6,7,8-tetrahydropteridine in the cytosol. Dihydropteridine reductase (NADH) (EC 1.5.1.34), encoded by nfnB [SDY_0491]. Closed in the default model.
- 2,5-diketo-D-gluconate + H+ + NADPH -> 2-Dehydro-L-gulonate + NADP+ in the cytosol. 2,5-diketo-D-gluconate reductase, encoded by yafB [SDY_0226] or yqhE [SDY_3061].
- 2-Dehydro-L-gulonate + H+ + NADH -> D-Gluconate + NAD+ in the cytosol. 2-Dehydro-L-gulonate reductase to gluconate (NADH), encoded by yiaE [SDY_4350].
- ATP + D-Gluconate -> 6-Phospho-D-gluconate + ADP + H+ in the cytosol. Gluconokinase (EC 2.7.1.12), encoded by gntK [SDY_3588].
- 2-Dehydro-L-gulonate + H+ + NADPH -> D-Gluconate + NADP+ in the cytosol. 2-Dehydro-L-gulonate reductase to gluconate (NADPH), encoded by yiaE [SDY_4350].
- 2-Dehydro-L-gulonate + H+ + NADH -> L-Idonate + NAD+ in the cytosol. 2-dehydro-L-gulonate reductase (NADH), encoded by yiaE [SDY_4350].
- 2-Dehydro-L-gulonate + H+ + NADPH -> L-Idonate + NADP+ in the cytosol. 2-dehydro-L-gulonate reductase (NADPH), encoded by yiaE [SDY_4350].
- 2,5-diketo-D-gluconate + H+ + NADH -> 5-Dehydro-D-gluconate + NAD+ in the cytosol. 2,5-diketo-D-gluconate reductase (NADH), encoded by yiaE [SDY_4350].
- 2,5-diketo-D-gluconate + H+ + NADPH -> 5-Dehydro-D-gluconate + NADP+ in the cytosol. 2,5-diketo-D-gluconate reductase (NADPH) (EC 1.1.1.215), encoded by yiaE [SDY_4350].
- D-tartrate -> H2O + Oxaloacetate in the cytosol. D(-)-tartrate dehydratase (EC 4.2.1.81), encoded by fumA [SDY_1828].
- L-Fucose <-> L-fuculose in the cytosol. L-fucose isomerase (EC 5.3.1.3), encoded by fucI [SDY_3020].
- ATP + L-fuculose -> ADP + L-Fuculose 1-phosphate + H+ in the cytosol. L-fuculokinase (EC 2.7.1.51), encoded by fucK [SDY_3021].
- L-Fuculose 1-phosphate <-> Dihydroxyacetone phosphate + L-Lactaldehyde in the cytosol. L-fuculose 1-phosphate aldolase (EC 4.1.2.17), encoded by fucA [SDY_3017].
- Glycerol 3-phosphate + NADP+ <-> Dihydroxyacetone phosphate + H+ + NADPH in the cytosol. Glycerol-3-phosphate dehydrogenase (NADP) (EC 1.1.1.94), encoded by gpsA [SDY_4041].
- L-Rhamnulose 1-phosphate <-> Dihydroxyacetone phosphate + L-Lactaldehyde in the cytosol. Rhamnulose-1-phosphate aldolase (EC 4.1.2.19), encoded by rhaD [SDY_3844].
- H+ + L-Lactaldehyde + NADH <-> (S)-Propane-1,2-diol + NAD+ in the cytosol. Lacaldehyde reductase (S-propane-1,2-diol forming) (EC 1.1.1.77), encoded by fucO [SDY_3016].
- ATP + D-Fructose 1-phosphate -> ADP + D-Fructose 1,6-bisphosphate + H+ in the cytosol. Fructose-1-phosphate kinase (EC 2.7.1.56), encoded by fruK [SDY_2316].
- Glycerol 2-phosphate + H2O -> Glycerol + Phosphate in the cytosol. Glycerol-2-phosphate phosphatase (EC 3.1.3.19), encoded by suhB [SDY_2729].
- Glycerol + NAD+ -> Dihydroxyacetone + H+ + NADH in the cytosol. Glycerol dehydrogenase (EC 1.1.1.6), encoded by gldA [SDY_3780].
- ATP + Glycerol -> ADP + Glycerol 3-phosphate + H+ in the cytosol. Glycerol kinase (EC 2.7.1.30), encoded by glpK [SDY_3818].
- Glycerol 3-phosphate + H2O -> Glycerol + Phosphate in the cytosol. Glycerol-3-phosphatase (EC 3.1.3.2, 3.1.3.21), encoded by ybiV.
- Galactitol 1-phosphate + NAD+ <-> H+ + NADH + D-Tagatose 6-phosphate in the cytosol. Galactitol-1-phosphate dehydrogenase (EC 1.1.1.251), encoded by gatD [SDY_2263].
- ATP + D-Tagatose 6-phosphate -> ADP + H+ + D-Tagatose 1,6-biphosphate in the cytosol. Phosphofructokinase (EC 2.7.1.11, 2.7.1.144, 2.7.1.56), encoded by pfkA [SDY_3831].
- Beta D-Galactose -> D-Galactose in the periplasm. Aldose-1-epimerase (EC 5.1.3.3), encoded by galM [SDY_0703].
- H2O + Melibiose -> D-Galactose + D-Glucose in the cytosol. A-galactosidase (melibiose) (EC 3.2.1.22), encoded by melA [SDY_4092].
- ATP + D-Galactose <-> ADP + Alpha-D-Galactose 1-phosphate + H+ in the cytosol. Galactokinase (EC 2.7.1.6), encoded by galK [SDY_0704].
- D-Glucarate -> 5-Dehydro-4-deoxy-D-glucarate + H2O in the cytosol. Glucarate dehydratase (EC 4.2.1.40), encoded by gudX or gudD.
- 5-Dehydro-4-deoxy-D-glucarate -> 2-Hydroxy-3-oxopropanoate + Pyruvate in the cytosol. 5-dehydro-4-deoxyglucarate aldolase (EC 4.1.2.20), encoded by yhaF [SDY_3320].
- 2-Hydroxy-3-oxopropanoate + H+ + NADH <-> (R)-Glycerate + NAD+ in the cytosol. Tartronate semialdehyde reductase (EC 1.1.1.60), encoded by yhaE [SDY_3319].
- H2O + Lactose -> D-Galactose + D-Glucose in the cytosol. B-galactosidase (EC 3.2.1.23, 3.2.1.108), encoded by lacZ [SDY_0378].
- H2O + Lactose -> D-Galactose + D-Glucose in the periplasm. B-galactosidase (EC 3.2.1.23, 3.2.1.108), encoded by bglX [SDY_2156].
- D-Malate + NAD+ -> CO2 + NADH + Pyruvate in the cytosol. Malate decarboxylating oxidoreductase (decarboxylating) (EC 1.1.1.83), encoded by yeaU [SDY_1701].
- Acetyl-CoA + Maltose <-> Acetyl-maltose + CoA in the cytosol. Maltose O-acetyltransferase (EC 2.3.1.79), encoded by ylaD [SDY_0460].
- H+ + Hydroxypyruvate + NADH -> (R)-Glycerate + NAD+ in the cytosol. Hydroxypyruvate reductase (NADH) (EC 1.1.1.26, 1.1.1.29, 1.1.1.81), encoded by ycdW [SDY_1004] or yiaE [SDY_4350].
- H+ + Hydroxypyruvate + NADPH -> (R)-Glycerate + NADP+ in the cytosol. Hydroxypyruvate reductase (NADPH) (EC 1.1.1.79, 1.1.1.81), encoded by ycdW [SDY_1004] or yiaE [SDY_4350].
- Cis-2-Methylaconitate + H2O <-> Methylisocitrate in the cytosol. 2-methylisocitrate dehydratase (EC 4.2.1.99), encoded by acnB [SDY_0025].
- Succinyl-CoA -> (S)-Methylmalonyl-CoA in the cytosol. Methylmalonyl-CoA mutase, encoded by scpA.
- H+ + (S)-Methylmalonyl-CoA -> CO2 + Propanoyl-CoA in the cytosol. Methylmalonyl-CoA decarboxylase (EC 4.1.1.9, 4.1.1.41), encoded by scpB.
- Phosphate + Propanoyl-CoA -> CoA + Propanoyl phosphate in the cytosol. Phosphate acetyltransferase (EC 2.3.1.8, 2.3.1.222), encoded by pta [SDY_2493].
- ADP + Propanoyl phosphate <-> ATP + Propionate (n-C3:0) in the cytosol. Propionate kinase (EC 2.7.2.15), encoded by tdcD [SDY_3307].
- 2-Oxobutanoate + CoA -> Formate + Propanoyl-CoA in the cytosol. 2-Oxobutanoate formate lyase (EC 2.3.1.54), encoded by ((pflA [SDY_2359] and pflB [SDY_2358]) and yfiD [SDY_2822]) or (pflA [SDY_2359] and pflB [SDY_2358]) or (pflA [SDY_2359] and tdcE [SDY_3306]).
- Formyl-CoA(4-) + Oxalate <-> Formate + Oxalyl-CoA in the cytosol. Formyl-CoA Transferase (EC 2.8.3.16), encoded by SDY_2572.
- H+ + Oxalyl-CoA -> CO2 + Formyl-CoA(4-) in the cytosol. Oxalyl-CoA decarboxylase (EC 4.1.1.8), encoded by SDY_2571.
- 6 H2O + Myo-Inositol hexakisphosphate -> Myo-Inositol + 6 Phosphate in the periplasm. Phytase (periplasm), encoded by appA [SDY_0956].
- 2-Phosphoglycolate + H2O -> Glycolate + Phosphate in the cytosol. Phosphoglycolate phosphatase (EC 3.1.3.18), encoded by gph [SDY_3694].
- 2-Deoxy-D-ribose 1-phosphate <-> 2-Deoxy-D-ribose 5-phosphate in the cytosol. Phosphopentomutase 2 (deoxyribose) (EC 5.4.2.7), encoded by deoB [SDY_4643].
- 2-Deoxy-D-ribose 5-phosphate -> Acetaldehyde + Glyceraldehyde 3-phosphate in the cytosol. Deoxyribose-phosphate aldolase (EC 4.1.2.4), encoded by deoC [SDY_4641].
- Acetaldehyde + H2O + NAD+ -> Acetate + 2 H+ + NADH in the cytosol. Aldehyde dehydrogenase (acetaldehyde, NAD) (EC 1.2.1.3, 1.2.1.5), encoded by puuC.
- ATP + Alpha-D-Ribose 1-phosphate -> ADP + H+ + D-Ribose 1,5-bisphosphate in the cytosol. Ribose 1-phosphokinase, no gene assigned.
- ATP + D-Ribose 1,5-bisphosphate -> ADP + 5-Phospho-alpha-D-ribose 1-diphosphate in the cytosol. Ribose-1,5-bisphosphokinase (EC 2.7.4.23), encoded by phnN [SDY_4122].
- ATP + L-Rhamnulose -> ADP + H+ + L-Rhamnulose 1-phosphate in the cytosol. Rhamnulokinase (EC 2.7.1.5), encoded by rhaB [SDY_3842].
- 2-Oxoglutarate + O2 + Taurine -> Aminoacetaldehyde + CO2 + H+ + Sulfite + Succinate in the cytosol. Taurine dioxygenase (EC 1.14.11.17), encoded by tauD [SDY_0502].
- H2O + Trehalose -> 2 D-Glucose in the periplasm. Alpha,alpha-trehalase (periplasm) (EC 3.2.1.28), encoded by treA [SDY_1246].
- H2O + UDP-N-acetyl-D-galactosamine -> N-Acetyl-D-galactosamine 1-phosphate + 2 H+ + UMP in the periplasm. UDP-N-acetyl-D-galactosamine pyrophosphohydrolase (periplasm) (EC 3.6.1.45), encoded by ushA [SDY_0438].
- N-Acetyl-D-galactosamine 1-phosphate + H2O -> N-Acetyl-D-galactosamine + Phosphate in the periplasm. N-acetyl-D-galactosamine 1-phosphatase (periplasm) (EC 3.1.3.10), no gene assigned.
- H2O + Uridine -> D-Ribose + Uracil in the cytosol. Uridine hydrolase (EC 3.2.2.3), encoded by yeiK [SDY_2104] or yaaF [SDY_0052].
- H2O + UDP-N-acetyl-D-glucosamine -> N-Acetyl-D-glucosamine 1-phosphate + 2 H+ + UMP in the periplasm. UDP-N-acetyl-D-glucosamine pyrophosphohydrolase (periplasm) (EC 3.6.1.45), encoded by ushA [SDY_0438].
- N-Acetyl-D-glucosamine 1-phosphate + H2O -> N-Acetyl-D-glucosamine + Phosphate in the periplasm. N-acetyl-D-glucosamine 1-phosphatase (periplasm) (EC 3.1.3.10), no gene assigned.
- H2O + UDPgalactose -> Alpha-D-Galactose 1-phosphate + 2 H+ + UMP in the periplasm. UDPgalactose pyrophosphohydrolase (EC 3.6.1.45), encoded by ushA [SDY_0438].
- Alpha-D-Galactose 1-phosphate + H2O -> D-Galactose + Phosphate in the periplasm. D-galactose 1-phosphatase (EC 3.1.3.94), encoded by agp [SDY_0978].
- ATP + D-Xylulose -> ADP + H+ + D-Xylulose 5-phosphate in the cytosol. Xylulokinase (EC 2.7.1.17), encoded by araB [SDY_0090].
- ATP + L-Xylulose -> ADP + H+ + L-Xylulose 5-phosphate in the cytosol. L-xylulokinase (EC 2.7.1.53), encoded by araB [SDY_0090].
- H2O + UDPglucose -> D-Glucose 1-phosphate + 2 H+ + UMP in the periplasm. UDPglucose pyrophosphohydrolase (EC 3.6.1.8, 3.6.1.45, 3.6.1.9), encoded by ushA [SDY_0438].
- H2O + UDP-D-glucuronate -> D-Glucuronate 1-phosphate + 2 H+ + UMP in the periplasm. UDP-D-glucuronate pyrophosphohydrolase (periplasm), encoded by ushA [SDY_0438].
- D-Glucuronate 1-phosphate + H2O -> D-Glucuronate + Phosphate in the periplasm. Glucuronate 1-phosphate phosphatase (periplasm), no gene assigned.
- ATP + D-Tagatose-1-phosphate -> ADP + H+ + D-Tagatose 1,6-biphosphate in the cytosol. D Tagatose 1 phosphate kinase, encoded by pfkB [SDY_1816].
- Succinyl-CoA -> (R)-Methylmalonyl-CoA in the cytosol. Methylmalonyl-CoA mutase (EC 5.4.99.2), encoded by scpA.
- D-Mannose 1-phosphate <-> D-Mannose 6-phosphate in the cytosol. Phosphomannomutase (EC 5.4.2.8), no gene assigned.
- H2O + D-Mannose 6-phosphate -> D-Mannose + Phosphate in the cytosol. Mannose 6-phosphate phosphatase, encoded by ybiV.
- ATP + D-Mannose -> ADP + H+ + D-Mannose 6-phosphate in the cytosol. Hexokinase (D-mannose:ATP) (EC 2.7.1.1, 2.7.1.7), no gene assigned.
- D Arabinose <-> D-Ribulose in the cytosol. L-fucose isomerase (EC 5.3.1.3), encoded by fucI [SDY_3020].
- H2O + Sucrose -> D-Fructose + D-Glucose in the cytosol. Sucrose hydrolyzing enzyme (EC 3.2.1.26, 3.2.1.10, 2.4.1.9, 2.4.1.10, 3.2.1.48, 3.2.1.20, 2.4.1.4), encoded by SDY_2558.
- Gamma-glutamyl-gamma-butyraldehyde + H2O + NADP+ <-> Gamma-glutamyl-gamma aminobutyric acid + 2 H+ + NADPH in the cytosol. Gamma-glutamyl-gamma aminobutyric acid dehydrogenase (EC 1.2.1.-), encoded by puuC.
- Gamma-glutamyl-gamma aminobutyric acid + H2O -> 4-Aminobutanoate + L-Glutamate in the cytosol. Gamma-glutamyl-gamma-aminobutyric acid hydrolase (EC 3.5.1.94), encoded by puuD.
- ATP + L-Glutamate + Putrescine -> ADP + Gamma-glutamyl-putrescine + H+ + Phosphate in the cytosol. Gamma glutamyl putrescine synthase (EC 6.3.1.11), encoded by puuA.
- Gamma-glutamyl-putrescine + H2O + O2 -> Gamma-glutamyl-gamma-butyraldehyde + Hydrogen peroxide + Ammonium in the cytosol. Gamma glutamyl putrescine oxidase, encoded by ordL [SDY_1943].